EC 2.7.1.175: maltokinase (BRENDA)
Reaction: ATP + maltose = ADP + alpha-maltose 1-phosphate
Class: Transferases > Transferring phosphorus-containing groups > Phosphotransferases with an alcohol group as acceptor
Synonyms: ATP:maltose 1-phosphotransferase, Mak, Mak1, maltose-1-phosphate synthetase, Msm Pep2, Pep2
MetaCyc pathways: glycogen biosynthesis III (from alpha-maltose 1-phosphate)

Niehues, B.; Jossek, R.; Kramer, U.; Koch, A.; Jarling, M.; Schroeder, W.; Pape, H. Isolation and characterization of maltokinase (ATP:maltose 1-phosphotransferase) from Actinoplanes missouriensis (2003), Arch. Microbiol., 180, 233-239.
Organisms: Actinoplanes missouriensis
Substrates and products: ATP + maltose -> ADP + maltose 1-phosphate
Cofactors: ATP (dependent on, ATP is not replaceable as phosphoryl-group donor); CTP and TTP show no activity, while GTP with 2.1% activity compared to ATP and UTP with 2.7% show only poor activity as phosphoryl-group donors
Metals and ions: Mg2+ (required)
KM: Michaelis-Menten kinetics; 0.54 mM for ATP (pH 8.5, 22°C); 2.6 mM for maltose (pH 8.5, 22°C)
Subunits: monomer (1 * 57000, SDS-PAGE)
Molecular weight: 57000 Da (1 * 57000, SDS-PAGE)
pH optimum: 7.75 (in Tris/HCl buffer); 8.5 (in TEA/HCl buffer)
Temperature optimum: 55 °C
Temperature range: the activity of maltokinase increases 2.5fold with a maximum at 55°C, but decreases rapidly at temperatures above 60°C
pI: 4.3 (isoelectric focusing)
Purification: native enzyme by heat treatment at 50°C for 30 min, anion exchange chromatography, ammonium sulfate fractionation, hydrophobic interaction chromatography, ultra- and gel filtration, and another step of anion exchange chromatography

Mendes, V.; Maranha, A.; Lamosa, P.; da Costa, M.S.; Empadinhas, N. Biochemical characterization of the maltokinase from Mycobacterium bovis BCG (2010), BMC Biochem., 11, 21.
Organisms: Mycobacterium tuberculosis variant bovis
Protein: gene mak
Natural substrates and products: ATP + maltose -> ADP + maltose 1-phosphate
Substrates and products: ATP + maltose -> ADP + maltose 1-phosphate (product: NMR spectroscopical product analysis); GTP + maltose -> GDP + maltose 1-phosphate (product: NMR spectroscopical product analysis); UTP + maltose -> UDP + maltose 1-phosphate (product: NMR spectroscopical product analysis)
Cofactors: ATP (dependent on); GTP (can substitute for ATP); UTP (can substitute for ATP)
Metals and ions: Co2+ (activates, 41% activity compared to Mg2+); Mg2+ (best activating cation); Mn2+ (activates, 14% activity compared to Mg2+); divalent cations are required for activity and Mg2+ is the best activator; NaCl (addition of 50 mM NaCl markedly enhances Mak stability)
Inhibitors (-): glycerol (strongly inhibits Mak activity, even at very low concentrations of 1%)
KM: recombinant Mak exhibits Michaelis-Menten kinetics at 37°C with ATP, GTP and UTP up to 5 mM; 0.74 mM for ATP (pH 8.0, 37°C, recombinant His-tagged Mak); 2.52 mM for maltose (pH 8.0, 37°C, recombinant His-tagged Mak)
Function: evolution (genetic environment of the mak gene in different organisms. Organization of the region containing the mak gene, overview); metabolism (involvement of maltose-1-phosphate in the regulation of sugar metabolism in Escherichia coli)
Subunits: monomer (1 * 50700, recombinant His-tagged Mak, SDS-PAGE)
Molecular weight: 50700 Da (1 * 50700, recombinant His-tagged Mak, SDS-PAGE)
pH optimum: 7-9 (at 37°C)
pH range: 6-11 (activity range)
Temperature optimum: 60 °C
Temperature range: 20-65 °C (activity range)
Stability: addition of 50 mM NaCl markedly enhances Mak stability
Storage: 4°C, purified recombinant His-tagged enzyme, 7 days, about 40% of activity remaining, at pH 7.5, most of the activity is lost after freeze/thawing at -20°C. 10 mM maltose only slightly improve the stability at 4°C to about 50% of maximal activity, but addition of 50 mM NaCl dramatically improve the stability of the enzyme with over 90% activity remaining after 1 week at 4°C
Cloning: gene mak, DNA and amino acid sequence determination and analysis, high level overexpression of His-tagged Mak in Escherichia coli
Purification: recombinant enzyme from Escherichia coli by anion exchange chromatography and gel filtration
Application: drug development (Mak may be a potential drug target in Mycobacterium tuberculosis)
Names used: Mak; maltose-1-phosphate synthetase

Drepper, A.; Peitzmann, R.; Pape, H. Maltokinase (ATP:maltose 1-phosphotransferase) from Actinoplanes sp.: demonstration of enzyme activity and characterization of the reaction product (1996), FEBS Lett., 388, 177-179.
Organisms: Actinoplanes sp.
Natural substrates and products: ATP + maltose -> ADP + alpha-maltose 1-phosphate
Substrates and products: ATP + maltose -> ADP + alpha-maltose 1-phosphate (product: product analysis and determination by chemical analysis and NMR spectroscopy)
Cofactors: ATP (dependent on)
Metals and ions: Mg2+ (required)
pH optimum: 7.8-8 (assay at)
Temperature optimum: 50 °C (assay at)
Names used: ATP:maltose 1-phosphotransferase

Jarling, M.; Cauvet, T.; Grundmeier, M.; Kuhnert, K.; Pape, H.; J. Basic Microbiol. 44, 360-373 (2004) Isolation of mak1 from Actinoplanes missouriensis and evidence that Pep2 from Streptomyces coelicolor is a maltokinase
Organisms: Actinoplanes missouriensis, Streptomyces coelicolor, Streptomyces coelicolor A3(2)
Protein: mak1 (Q7WUM3) (gene mak1) [Actinoplanes missouriensis]; pep2 (O54204) (gene pep2) [Streptomyces coelicolor, Streptomyces coelicolor A3(2)]
Substrates and products: ATP + maltose -> ADP + maltose 1-phosphate (maltose cannot be replaced by spectinomycin, streptomycin, kasugamycin, kanamycin, hygromycin, or apramycin as a phosphoryl-group acceptor) [Actinoplanes missouriensis]; ATP + maltose -> ADP + maltose 1-phosphate (maltotriose, maltotetraose, L-arabinose, inositol, cellobiose, L-lactose, D-mannose, raffinose, or trehalose cannot replace maltose as a phosphorylgroup acceptor in the reaction catalyzed by Pep2. ATP cannot be replaced by other nucleotides as a phosphoryl-group donor) [Streptomyces coelicolor, Streptomyces coelicolor A3(2)]
Cofactors: ATP (dependent on. ATP cannot be replaced by other nucleotides as a phosphoryl-group donor) [Streptomyces coelicolor]
Metals and ions: Mg2+ (required) [Streptomyces coelicolor]
Specific activity: 144.8 µmol/min/mg (purified His-tagged recombinant enzyme, pH 7.0, 45°C) [Streptomyces coelicolor]
Function: physiological function (maltokinase is the enzyme responsible for the ATP-dependent formation of maltose 1-phosphate) [Actinoplanes missouriensis]
Subunits: x * 49800, His-tagged enzyme, sequence calculation, x * 62000, recombinant His-tagged enzyme, SDS-PAGE [Actinoplanes missouriensis]; x * 52400, His-tagged enzyme, sequence calculation, x * 53000, recombinant His-tagged enzyme, SDS-PAGE [Streptomyces coelicolor]
Molecular weight: 49800 Da (x * 49800, His-tagged enzyme, sequence calculation, x * 62000, recombinant His-tagged enzyme, SDS-PAGE) [Actinoplanes missouriensis]; 52400 Da (x * 52400, His-tagged enzyme, sequence calculation, x * 53000, recombinant His-tagged enzyme, SDS-PAGE) [Streptomyces coelicolor]; 53000 Da (x * 52400, His-tagged enzyme, sequence calculation, x * 53000, recombinant His-tagged enzyme, SDS-PAGE) [Streptomyces coelicolor]; 62000 Da (x * 49800, His-tagged enzyme, sequence calculation, x * 62000, recombinant His-tagged enzyme, SDS-PAGE) [Actinoplanes missouriensis]
pH optimum: 7 [Streptomyces coelicolor]
Temperature optimum: 45 °C [Streptomyces coelicolor]
Cloning: gene mak1, located in a gene cluster, DNA and amino acid sequence determination and analysis, sequence comparisons, expression of the His-tagged enzyme in Streptomyces lividans strain 66 using vector pMJP7 [Actinoplanes missouriensis]; gene pep2, sequence comparisons, expression of the His-tagged enzyme in Streptomyces lividans strain 66 using vector pMJP7 [Streptomyces coelicolor]
Purification: recombinant His-tagged enzyme from Streptomyces lividans strain 66 by nickel affinity chromatography [Streptomyces coelicolor, Actinoplanes missouriensis]
Names used: Mak1 [Actinoplanes missouriensis]; Pep2 [Streptomyces coelicolor]

Elbein, A.D.; Pastuszak, I.; Tackett, A.J.; Wilson, T.; Pan, Y.T. Last step in the conversion of trehalose to glycogen: a mycobacterial enzyme that transfers maltose from maltose 1-phosphate to glycogen (2010), J. Biol. Chem., 285, 9803-9812.
Organisms: Mycolicibacterium smegmatis, Mycolicibacterium smegmatis ATCC 14468
Substrates and products: ATP + maltose -> ADP + maltose 1-phosphate [Mycolicibacterium smegmatis, Mycolicibacterium smegmatis ATCC 14468]
Cofactors: ATP (dependent on) [Mycolicibacterium smegmatis]
Metals and ions: Mg2+ (required) [Mycolicibacterium smegmatis]
Function: metabolism (the enzyme is involved in a pathway of glycogen synthesis using trehalose as the source of glucose) [Mycolicibacterium smegmatis]
pH optimum: 8.2 [Mycolicibacterium smegmatis]
Temperature optimum: 50 °C [Mycolicibacterium smegmatis]
Application: synthesis (enzymatic synthesis of maltose 1-phosphate) [Mycolicibacterium smegmatis]

Roy, R.; Usha, V.; Kermani, A.; Scott, D.J.; Hyde, E.I.; Besra, G.S.; Alderwick, L.J.; Fuetterer, K. Synthesis of alpha-glucan in mycobacteria involves a hetero-octameric complex of trehalose synthase TreS and maltokinase Pep2 (2013), ACS Chem. Biol., 8, 2245-2255.
Organisms: Mycobacterium tuberculosis, Mycobacterium tuberculosis ATCC 25618
Protein: mak (O07177) (gene Rv0127) [Mycobacterium tuberculosis, Mycobacterium tuberculosis ATCC 25618]
Natural substrates and products: ATP + maltose -> ADP + alpha-maltose-1-phosphate [Mycobacterium tuberculosis, Mycobacterium tuberculosis ATCC 25618]
Substrates and products: ATP + maltose -> ADP + alpha-maltose-1-phosphate [Mycobacterium tuberculosis, Mycobacterium tuberculosis ATCC 25618]
Cofactors: ATP [Mycobacterium tuberculosis]
Metals and ions: Mg2+ required, residues K145, Q309, and D321 are involved in Mg2+ binding [Mycobacterium tuberculosis]
Activators (+): Pep2 forms a heterooctameric complex with trehalose synthase TreS, the complex formation markedly accelerates the maltokinase activity of Pep2, overview [Mycobacterium tuberculosis]
Function: metabolism the enzyme PepS is involved in the cytoplasmic GlgE-pathway that converts trehalose to alpha(1->4),alpha(1->6)-linked glucan in 4 steps [Mycobacterium tuberculosis]; stoichiometry of the TreS-Pep2 complex, analytical ultracentrifugation, overview [Mycobacterium tuberculosis]; physiological function the cell envelope of Mycobacterium tuberculosis, the bacillus causing tuberculosis, is coated by an alpha-glucan-containing capsule that has been implicated in persistence. Maltokinase Pep2 forms a heterooctameric complex with trehalose synthase TreS, the complex formation markedly accelerates the maltokinase activity of Pep2. Synthesis of alpha-glucan in mycobacteria involves the heterooctameric complex in the GlgE pathway. The complex formation may act as part of a regulatory mechanism of the GlgE pathway, which overall must avoid accumulation of toxic pathway intermediates, such as maltose-1-phosphate, and optimize the use of scarce nutrients Mycobacterium tuberculosis [Mycobacterium tuberculosis]
Variants: D321A site-directed mutagenesis, the Mg2+ binding residue mutant is inactive [Mycobacterium tuberculosis]; K145A site-directed mutagenesis, the Mg2+ binding residue mutant is inactive [Mycobacterium tuberculosis]; Q309A site-directed mutagenesis, the Mg2+ binding residue mutant is inactive [Mycobacterium tuberculosis]
Subunits: More Pep2 forms a heterooctameric complex with trehalose synthase TreS, the complex formation markedly accelerates the maltokinase activity of Pep2 [Mycobacterium tuberculosis]; trimer or tetramer x * 52000, ultracentrifugation [Mycobacterium tuberculosis]
Molecular weight: 52000 [Mycobacterium tuberculosis]; 452900 TreS-Pep2 complex, sequence calculation [Mycobacterium tuberculosis]; 470000 TreS-Pep2 complex, ultracentrifugation, Pep2 forms a heterooctameric complex with trehalose synthase TreS, the complex formation markedly accelerates the maltokinase activity of Pep2 [Mycobacterium tuberculosis]
Cloning: gene Rv0127 or pep2, recombinant overexpression of His-tagged enzyme in Mycobacterium smegmatis [Mycobacterium tuberculosis]
Purification: recombinant His-tagged enzyme from Mycobacterium smegmatis by nickel affinity chromatography [Mycobacterium tuberculosis]
Names used: Pep2 [Mycobacterium tuberculosis]
KM (mM): Michaelis-Menten type kinetics [Mycobacterium tuberculosis]
pH Optimum: 7.5 assay at [Mycobacterium tuberculosis]

Fraga, J.; Maranha, A.; Mendes, V.; Pereira, P.J.; Empadinhas, N.; Macedo-Ribeiro, S. Structure of mycobacterial maltokinase, the missing link in the essential GlgE-pathway (2015), Sci. Rep., 5, 8026.
Organisms: Mycobacterium tuberculosis, Mycobacterium tuberculosis ATCC 25618, Mycolicibacterium vanbaalenii, Mycolicibacterium vanbaalenii DSM 7251
Protein: mak (O07177) [Mycobacterium tuberculosis, Mycobacterium tuberculosis ATCC 25618]; mak (A1TH50) [Mycolicibacterium vanbaalenii, Mycolicibacterium vanbaalenii DSM 7251]
Reaction and mechanism: ATP + maltose = ADP + alpha-maltose 1-phosphate (substrate binding structures and catalytic mechanism, overview) [Mycolicibacterium vanbaalenii]
Natural substrates and products: ATP + maltose -> ADP + alpha-maltose-1-phosphate [Mycolicibacterium vanbaalenii, Mycobacterium tuberculosis, Mycolicibacterium vanbaalenii DSM 7251, Mycobacterium tuberculosis ATCC 25618]
Cofactors: ATP [Mycolicibacterium vanbaalenii, Mycobacterium tuberculosis]
Metals and ions: Mg2+ (required) [Mycobacterium tuberculosis]; Mg2+ (required, magnesium-binding residue is Asp322) [Mycolicibacterium vanbaalenii]
Function: evolution (the enzyme belongs to the family of eukaryotic-like kinases (ELKs) with N-terminal domain topologically resembling the cystatin family of protease inhibitors. Phylogenetic analysis, overview) [Mycolicibacterium vanbaalenii, Mycobacterium tuberculosis]; metabolism (the enzyme catalyzes the fourth and last step of the GlcE pathway that channels trehalose to glycogen synthesis and is also likely involved in the biosynthesis of two other crucial polymers: intracellular methylglucose lipopolysaccharides and exposed capsular glucan) [Mycolicibacterium vanbaalenii, Mycobacterium tuberculosis]; the enzyme shows an eukaryotic-like kinase (ELK) fold, similar to methylthioribose kinases and aminoglycoside phosphotransferases, a typical eukaryotic protein kinase-like fold. Subtle structural rearrangements occur upon nucleotide binding in the cleft between the N- and the C-terminal lobes. The enzyme has a phosphate-binding region in the N-terminal lobe that is proposed to act as an anchoring point tethering maltokinase and trehalose isomerase activities to the site of glycogen biosynthesis, ensuring correct regulation of Mak activity and possibly preventing excessive accumulation of maltose 1-phosphate. The enzyme's unusual N-terminal domain, with the 146AMLKV150 motif, containing the conserved phosphate-binding lysine residue, might regulate its phosphotransfer activity and represents the most likely anchoring point for TreS, the upstream enzyme in the pathway. Putative catalytic base is residue Asp305 [Mycolicibacterium vanbaalenii]
Variants: D334N (inactive mutant) [Mycolicibacterium vanbaalenii]; D339N (inactive mutant) [Mycobacterium tuberculosis]; E324R (site-directed mutagenesis, the mutant shows decreased activity compared to the wild-type enzyme) [Mycolicibacterium vanbaalenii]; E340R (site-directed mutagenesis, the mutant shows decreased activity compared to the wild-type enzyme) [Mycobacterium tuberculosis]; K413A (site-directed mutagenesis) [Mycolicibacterium vanbaalenii]; N137A (site-directed mutagenesis, inactive mutant) [Mycolicibacterium vanbaalenii]; N145A (site-directed mutagenesis, inactive mutant) [Mycobacterium tuberculosis]; R334R (site-directed mutagenesis, the mutant shows decreased activity compared to the wild-type enzyme) [Mycolicibacterium vanbaalenii]; R351A (site-directed mutagenesis, the mutant shows decreased activity compared to the wild-type enzyme) [Mycobacterium tuberculosis]; S136A (site-directed mutagenesis, the mutant shows highly decreased activity compared to the wild-type enzyme) [Mycolicibacterium vanbaalenii]; S144A (site-directed mutagenesis, the mutant shows highly decreased activity compared to the wild-type enzyme) [Mycobacterium tuberculosis]; Y416A (site-directed mutagenesis) [Mycolicibacterium vanbaalenii]; Y416F (site-directed mutagenesis) [Mycolicibacterium vanbaalenii]; Y420A (site-directed mutagenesis) [Mycolicibacterium vanbaalenii]; Y420F (site-directed mutagenesis) [Mycolicibacterium vanbaalenii]
Subunits: the N-terminal lobe can be divided into two subdomains: a cap N-terminal subdomain comprising the first 88 amino acid residues and an intermediate subdomain composed of an anti-parallel beta-sheet flanked by two helices. The C-terminal lobe is mostly alpha-helical. While the N-terminal cap subdomain and the C-terminal lobe are predominantly acidic, the intermediate subdomain is enriched in positively charged residues. The N-terminal cap subdomain is composed of three long antiparallel beta-strands forming a curved beta-sheet that encloses the N-terminal alpha-helix and a short two-stranded beta-sheet running perpendicular to the longest beta-sheet axis, on its concave surface. The intermediate subdomain (residues 89-200) contains a central seven-stranded beta-sheet flanked by two alpha-helical segments. A nine-residue linker (residues 201-209) containing a short beta-strand connects the intermediate subdomain and the C-terminal lobe. This last domain is composed of two central 4-helical bundles, a short beta-hairpin and a small two-stranded beta-sheet [Mycolicibacterium vanbaalenii]
pH optimum: 7.5 (assay at) [Mycolicibacterium vanbaalenii, Mycobacterium tuberculosis]
Temperature optimum: 30 °C (assay at) [Mycolicibacterium vanbaalenii]; 37 °C (assay at) [Mycobacterium tuberculosis]; 60 °C [Mycolicibacterium vanbaalenii]
Crystal structure: purified recombinant enzyme in complex with a non-hydrolysable ATP analogue, mixing of 0.001 ml of protein in 20 mg/ml in 50 mM BTP, pH 7.5, 50 mM NaCl, with 0.0007-0.001 ml of reservoir solution containing 0.1 M MOPS/sodium HEPES, pH 7.5, 0.12 M ethylene glycols (0.03 M each of di-, tri-, tetra-, and penta-ethyleneglycol), 30% PEG 500 MME/PEG 20000, and equilibration against 00.3 ml reservoir solution, 20°C, microseeding, X-ray diffraction structure determination and analysis at 1.15 A resolution, modelling. Crystallzation attempts of the enzyme in complex with maltose are all unsuccessful [Mycolicibacterium vanbaalenii]
Cloning: gene mak, DNA and amino acid sequence determination and analysis, phylogenetic analysis, recombinant expression of C-terminally His-tagged wild-type and mutant enzymes in Escherichia coli strain BL21(DE3) [Mycolicibacterium vanbaalenii]; gene mak, phylogenetic analysis, recombinant expression of C-terminally His-tagged wild-type and mutant enzymes in Escherichia coli strain BL21(DE3) [Mycobacterium tuberculosis]
Purification: recombinant C-terminally His-tagged wild-type and mutant enzymes from Escherichia coli strain BL21(DE3) by nickel affinity and anion exchange chromatography, followed by gel filtration [Mycolicibacterium vanbaalenii, Mycobacterium tuberculosis]
Names used: Mak [Mycolicibacterium vanbaalenii, Mycobacterium tuberculosis]

Kermani, A.; Roy, R.; Gopalasingam, C.; Kocurek, K.; Patel, T.; Alderwick, L.; Besra, G.; Fütterer, K. Crystal structure of the TreS Pep2 complex, initiating a-glucan synthesis in the GlgE pathway of mycobacteria (2019), J. Biol. Chem., 294, 7348-7359 .
Organisms: Mycolicibacterium smegmatis, Mycolicibacterium smegmatis ATCC 700084, Mycolicibacterium smegmatis mc(2)155
Protein: mak (A0R6D9) (Mycobacterium smegmatis) [Mycolicibacterium smegmatis, Mycolicibacterium smegmatis ATCC 700084, Mycolicibacterium smegmatis mc(2)155]
Natural substrates and products: ATP + maltose -> ADP + alpha-maltose-1-phosphate [Mycolicibacterium smegmatis, Mycolicibacterium smegmatis ATCC 700084, Mycolicibacterium smegmatis mc(2)155]
Cofactors: ATP [Mycolicibacterium smegmatis]
Metals and ions: Mg2+ (required) [Mycolicibacterium smegmatis]
KM: kinetics analysis of the TreS:Pep2 complex activity, overview [Mycolicibacterium smegmatis]
Function: metabolism (the enzyme is part of the Mycobacterium smegmatis TreS:Pep2 complex, containing trehalose synthase (TreS, EC 2.4.1.245) and maltokinase (Pep2), which converts trehalose to maltose 1-phosphate as part of the TreS:Pep2-GlgE pathway. Proximity of the ATP-binding site in Pep2 to the complex interface provides a rational basis for rate enhancement of Pep2 upon binding to TreS, but the complex structure appears to rule out substrate channeling between the active sites of TreS and Pep2) [Mycolicibacterium smegmatis]; enzyme complex structure analysis and location of active sites, overview [Mycolicibacterium smegmatis]; physiological function (the enzyme is part of the Mycobacterium smegmatis TreS:Pep2 complex, containing trehalose synthase (TreS, EC 2.4.1.245) and maltokinase (Pep2), which converts trehalose to maltose 1-phosphate as part of the TreS:Pep2-GlgE pathway. Proximity of the ATP-binding site in Pep2 to the complex interface provides a rational basis for rate enhancement of Pep2 upon binding to TreS, but the complex structure appears to rule out substrate channeling between the active sites of TreS and Pep2) [Mycolicibacterium smegmatis]
Subunits: in the TreS:Pep2 complex crystal, diamond-shaped TreS tetramer forms the core of the complex and pairs of Pep2 monomers bind to opposite apices of the tetramer in a 4 + 4 configuration, but the prevalent stoichiometry in solution is 4 TreS + 2 Pep2 protomers. The behavior in the solution state may be explained by the relatively weak affinity of Pep2 for TreS (Kd 3.5 microM at mildly acidic pH) and crystal packing favoring the 4 + 4 complex. Pep2 forms intimate contacts with the TreS tetramer, revealing a high level of shape complementarity between the binding partners. Structure model, overview. Secondary structure elements contributing to the binding interface are helices alpha5, alpha6, and alpha10 in the C-terminal lobe of Pep2, and contacts made by the N-terminal lobe include residues in helix alpha2, in strand beta8, and in the beta9-beta10 loop. In addition, contacts also involve the beta12-alpha5 loop, which links the N- and C-terminal lobes. The binding interface is dominated by van der Waals and hydrophobic contacts, corresponding to about 70% of surface area buried in the interface per Pep2 monomer [Mycolicibacterium smegmatis]
pH optimum: 6 (assay at) [Mycolicibacterium smegmatis]
Crystal structure: purified recombinant TreS:Pep2 complex, containing trehalose synthase (TreS) and maltokinase (Pep2), X-ray diffraction structure determination and analysis at 3.6 A resolution [Mycolicibacterium smegmatis]
Names used: Msm Pep2 [Mycolicibacterium smegmatis]; Pep2 [Mycolicibacterium smegmatis]